Caption: Central role of the PA phosphatase in the synthesis of TAG and membrane phospholipids in yeast. The structures of CDP–DAG, PA, DAG, and TAG are shown with fatty acyl groups of 16 and 18 carbons with and without a single double-bond where indicated. The PA phosphatase (PAP) plays a major role in governing whether cells utilize PA for the synthesis of TAG via DAG or whether they utilize PA for the synthesis of membrane phospholipids via CDP–DAG. The PA phosphatase reaction is counterbalanced by the CTP-dependent DAG kinase (DGK) reaction. When the CDP–DAG pathway for phospholipid synthesis is blocked, phosphatidylcholine and phosphatidylethanolamine may be synthesized from the DAG derived from the PA phosphatase reaction when cells are supplemented with choline and ethanolamine, respectively, via the CDP-choline and CDP-ethanolamine branches of the Kennedy pathway. In addition to its role in lipid synthesis, PA signals the transcriptional regulation of phospholipid synthesis genes via the Henry (Opi1/Ino2/Ino4) regulatory circuit. More comprehensive pathways of lipid synthesis, along with details of the Henry regulatory circuit, may be found in Refs. , . CDS, CDP–DAG synthase; DGAT, DAG acyltransferase; PS, phosphatidylserine; PE, phosphatidylethanolamine; PC, phosphatidylcholine; PI, phosphatidylinositol; PG, phosphatidylglycerol; CL, cardiolipin; Cho, choline; Etn, ethanolamine.
Paper: Discoveries of the phosphatidate phosphatase genes in yeast published in the Journal of Biological Chemistry. George M. Carman. J Biol Chem. 2019 Feb 1;294(5):1681-1689. PMC6364789, F1
Pathway figure: Central role of the PA phosphatase in the synthesis of TAG and membrane phospholipids in yeast
